gfer (ZFIN:ZDB-GENE-060810-186)
Organism: Danio rerio
Type: Gene Ontology causal activity model

Annotated activities:
- gfer has flavin-dependent sulfhydryl oxidase activity [PMID 22292055]
- gfer has identical protein binding; input gfer [PMID 22292055]
- gfer acts causally upstream of or within heart development [PMID 23597483]
- gfer acts causally upstream of or within liver development [PMID 22292055]
Other statements:
- gfer (located in cytoplasm) [PMID 22292055]
- gfer (located in mitochondrion) [PMID 22292055]
- gfer (located in not extracellular region) [PMID 22292055]
- gfer (located in not nucleus) [PMID 22292055]